Organism: Arabidopsis thaliana
Source: AraCyc 15.0

Reactions in order:
1. CDP + a reduced thioredoxin => dCDP + an oxidized thioredoxin + H2O (EC 1.17.4.1)
   enzyme: ribonucleoside-diphosphate reductase, encoded by AT5G40942.1; evidence: experimental, PMID 16399800
   enzyme: ribonucleoside-diphosphate reductase, encoded by AT3G23580.1 + AT2G21790.1; cofactors: binuclear non-heme iron cluster; evidence: experimental, PMID 10542051, 17346262, 7821432
2. CDP + a reduced NrdH glutaredoxin-like protein => dCDP + an oxidized NrdH glutaredoxin-like protein + H2O (EC 1.17.4.1)
   no enzyme is linked to this step in the database
3. dCDP + ATP => dCTP + ADP (EC 2.7.4.6)
   enzyme: nucleoside-diphosphate kinase, encoded by AT4G09320.1; evidence: computational
   follows step 1
4. UDP + a reduced NrdH glutaredoxin-like protein => dUDP + an oxidized NrdH glutaredoxin-like protein + H2O (EC 1.17.4.1)
   no enzyme is linked to this step in the database
5. UDP + a reduced thioredoxin => dUDP + an oxidized thioredoxin + H2O (EC 1.17.4.1)
   enzyme: ribonucleoside-diphosphate reductase, encoded by AT5G40942.1; evidence: experimental, PMID 16399800
   enzyme: ribonucleoside-diphosphate reductase, encoded by AT3G23580.1 + AT2G21790.1; cofactors: binuclear non-heme iron cluster; evidence: experimental, PMID 10542051, 17346262, 7821432
6. dUDP + ATP => dUTP + ADP (EC 2.7.4.6)
   enzyme: nucleoside-diphosphate kinase, encoded by AT4G09320.1; evidence: computational
   follows step 4
7. formate + CTP + H+ => dCTP + CO2 + H2O (EC 1.1.98)
   no enzyme is linked to this step in the database
8. H+ + H2O + dCTP => ammonium + dUTP (EC 3.5.4.13)
   no enzyme is linked to this step in the database
9. formate + UTP + H+ => dUTP + CO2 + H2O (EC 1.1.98)
   no enzyme is linked to this step in the database
10. H2O + dUTP => H+ + dUMP + diphosphate (EC 3.6.1.23, 3.6.1.9)
   enzyme: dUTP diphosphatase, encoded by DUT (AT3G46940); cofactors: Mg2+; evidence: experimental, PMID 17565183
   enzyme: deoxyuridine triphosphatase, encoded by AT3G46940.2; evidence: computational
   follows step 8
11. a 5,10-methylenetetrahydrofolate + dUMP => dTMP + a 7,8-dihydrofolate (EC 2.1.1.45)
   enzyme: dihydrofolate reductase/thymidylate synthase, encoded by AT4G34570.1, AT2G16370.1; evidence: computational
   enzyme: thymidylate synthase, encoded by AT2G21550.1; evidence: computational
   enzyme: thymidylate synthase, encoded by AT4G34570.1; evidence: computational, PMID 8374616
12. dTMP + ATP => ADP + dTDP (EC 2.7.4.12, 2.7.4.13, 2.7.4.9)
   enzyme: dTMP kinase, encoded by AT5G59440.3; evidence: computational
13. dTDP + ATP => dTTP + ADP (EC 2.7.4.6)
   enzyme: nucleoside-diphosphate kinase, encoded by AT4G09320.1; evidence: computational

Genes (19): RNR2B, RNR2A, RNR1, NDPK1, DUT1, THY-2, AT2G21550, THY-1, ZEU1, AT4G29700, AT4G29690, AT4G29680, AT4G29710, AT2G22530, AT4G23900, AT1G17410, AT4G23895, NDPK3, NDPK2

The pathway described above is: superpathway of pyrimidine deoxyribonucleotides de novo biosynthesis (E. coli)

Identifier: PWY0-166
Pathway class: Pyrimidine Deoxyribonucleotide De Novo Biosynthesis
Sub-pathways: pyrimidine deoxyribonucleotides de novo biosynthesis II
Evidence: curator inference

Summary:
Supporting evidence for this pathway in Arabidopsis thaliana col: This pathway is on the list of Ubiquitous Plant Pathways, which includes pathways that are thought to be present in all or most land plants. 

Summary from MetaCyc:

General Background

Pyrimidine and purine nucleoside triphosphates are the activated precursors of DNA and RNA. Their diphosphates form activated derivatives of other molecules, such as UDP-α-D-glucose, for use in biosynthesis. The pathway for de novo biosynthesis of pyrimidine deoxyribonucleotides is derived from the pathway for superpathway of pyrimidine ribonucleotides de novo biosynthesis as shown above in the pathway links. In addition to de novo biosynthesis, salvage pathways re-utilize exogenous free bases and nucleosides and some of the resulting pyrimidine nucleotides can enter the de novo biosynthesis pathways (see pyrimidine ribonucleosides salvage I, pyrimidine nucleobases salvage I and pyrimidine deoxyribonucleosides salvage). These essential, evolutionarily conserved biosynthetic and salvage pathways are found in both prokaryotes and eukaryotes.

The pyrimidine nucleoside triphosphate products of these pathways are incorporated into DNA (dCTP and dTTP) and RNA (CTP and UTP). The de novo biosynthetic pathways are necessary in order to supply the cell with nucleoside triphosphates for stable RNA and DNA synthesis when precursors are limiting. These biosynthetic pathways consume relatively large amounts of high energy phosphate and reducing power. In Escherichia coli they are regulated both by allosteric enzymes and at the gene expression level in order to conserve resources under different growth conditions.

The pyrimidine nucleotide de novo biosynthetic pathways derive in part from the central metabolic precursors oxaloacetate and D-ribose 5-phosphate. Oxaloacetate from the TCA cycle I (prokaryotic) gives rise to the aspartate family of amino acids and L-aspartate is a precursor of both pyrimidine ribonucleotides and nicotinamide coenzymes (see L-aspartate biosynthesis). The overall pathway begins with the biosynthesis of carbamoyl phosphate from bicarbonate, phosphate from ATP and nitrogen from glutamine. This compound then condenses with L-aspartate to form N-carbamoyl-L-aspartate as shown in pathways superpathway of pyrimidine ribonucleotides de novo biosynthesis and UMP biosynthesis I. The overall pathway branches at carbamoyl phosphate, which is an intermediate in L-arginine biosynthesis (see L-arginine biosynthesis I (via L-ornithine)). The activated intermediate 5-phospho-α-D-ribose 1-diphosphate is derived from D-ribose 5-phosphate and is a precursor in the de novo and salvage pathways for pyrimidine and purine nucleotides, as well as in biosynthetic pathways for nucleotide coenzymes, L-histidine and L-tryptophan (see superpathway of histidine, purine, and pyrimidine biosynthesis, PRPP biosynthesis I and PRPP biosynthesis II).

About This Pathway

The pathway shown here illustrates the point at which the pyrimidine ribonucleotides CDP, CTP, UDP and UTP are converted to their corresponding deoxyribonucleotides and the DNA-specific thymine deoxyribonucleoside triphosphate dTTP is formed. Deoxyribonucleotides are synthesized by reduction of ribonucleotides, which is regulated by the rate-limiting enzyme ribonucleotide reductase that carries out reduction at the C2' position. This enzyme has a central role in DNA replication and repair. In Escherichia coli this ribo- to deoxyribo- conversion is catalyzed by aerobic ribonucleoside diphosphate reductase, or anaerobic ribonucleoside triphosphate reductase. Electrons for these reductions are derived from NADPH and are transferred via a reduced thioredoxin, a reduced glutaredoxin, or a reduced flavodoxin.

The ribonucleotide reductase product of genes EG10660 and EG10661 functions aerobically and under microaerophilic conditions. A normally cryptic enzyme encoded by genes EG20257 and EG12381 cannot support aerobic, or microaerophilic growth in a nrdAB deletion mutant. However, it supports aerobic growth in such a mutant when genes nrdHIEF are overexpressed on a plasmid [PMID 16771665]. It has been speculated that this additional aerobic enzyme may enhance ribonucleotide reductase activity under conditions of oxidative stress. The anaerobic enzyme is encoded by gene EG11417 which functions in a multienzyme complex with the products of genes G812 and EG10628. Pathways for the reduction of these reductase enzymes have also been studied [PMID 16771665].

The major pathway for the aerobic, de novo formation of the intermediate dUMP, the immediate precursor of thymine-containing nucleotides, is via phosphorylation of dCDP to dCTP and deamination of dCTP to dUTP which is hydrolyzed to dUMP. This pathway supplies 70-80% of total dUMP [PMID 17651436]. Most of the remainder is presumed to be formed from dUDP, as shown. In Escherichia coli EG11418, EG10219 mutants, an alternate de novo deoxycytidine pathway to dUMP is used that relies on salvage enzymes [PMID 17827303]. Formation of the DNA-specific end product dTTP requires reductive methylation of dUMP to dTMP by 5,10-methylenetetrahydropteroyl mono-L-glutamate catalyzed by thymidylate synthase. Two phosphorylations follow to form dTTP. The first step is catalyzed by the highly specific dTMP kinase, while the second step is catalyzed by the product of gene EG10650 which also catalyzes two preceding reactions.

Review: Neuhard J. and R.A. Kelln, Biosynthesis and Conversions of Pyrimidines, Chapter 35 in
